Relations of Homo sapiens SLC26A2 in HumanCyc, through Pathway Commons
The pairs below are inferred automatically from reactions and complexes. Any citations are for those, not for the pair itself.

SLC26A2 catalyses a step that precedes the step catalysed by PAPSS1 [PMID 7923357, 9576487, 9668121, 9771708, 11931637, 12713736 and 3 more]; PAPSS2 [PMID 7923357, 9576487, 9668121, 9714015, 9771708, 11931637 and 5 more].
SLC26A2 controls transport of the chemical sulfate [PMID 7923357, 12713736, 12759755, 23506885].